Pathway figure: Metabolic regulation of dendritic cell activation and immune function during inflammation
Paper: Metabolic regulation of dendritic cell activation and immune function during inflammation. Lili Wu, et al. Front Immunol. 2023;14:1140749. PMC10030510, F4
Automatic matches of the figure's words to Homo sapiens gene names (unchecked): TBK1, HK2, FAS, MTOR
Automatic matches of the figure's words to Mus musculus gene names (unchecked): Tbk1, Hk2, Fas, Mtor

Caption: Principal metabolic reprogramming pathways after DCs activation. (A) TBK1-IKKε-Akt-HK2 signaling regulates the short-term (minutes to hours following TLR ligation) metabolic regulation in DCs, which undergo rapid metabolic reprogramming. This signaling pathway stimulates glycolysis, which in turn supports other metabolic processes, such as fatty acid synthesis (FAS) and lipid synthesis, hence facilitating DC activation. (B) In the later stage of DCs activation, iNOS-dependent glycolysis was performed. TLR ligation triggers PI3K/AKT, and mTOR-HIF1α pathways to promote glycolysis, whereas iNOS-NO suppresses OXPHOS. While activated cDCs do not undergo iNOS-dependent glycolysis in vivo, autocrine type-I IFN signaling triggers HIF-1α-mediated glycolytic reprogramming Biorender.com.
